Asb9 (MGI:MGI:1916549)
GO-CAM causal activity model. Organism: Mus musculus.

Annotated activities:
- Asb9 acts causally upstream of or within positive regulation of protein catabolic process [GO_REF:0000008]
- Asb9 acts causally upstream of or within protein ubiquitination [GO_REF:0000008]
- Asb9 has protein binding; input Ckb; occurs in testis [PMID 17148442]